HBS1L: pathway-derived functional interactions
Reactome functional interaction network. Organism: Homo sapiens.

- HBS1L is functionally linked, without direction, to [same complex] DIS3, EXOSC1, EXOSC2, EXOSC3, EXOSC4, EXOSC5, EXOSC6, EXOSC7, EXOSC8, EXOSC9, SKIC2, SKIC3, SKIC8.